Fjx1 (MGI:MGI:1341907)
GO-CAM causal activity model. Organism: Mus musculus.

Annotated activities:
- Fjx1 acts causally upstream of or within retina layer formation (results in formation of anatomical entity retina inner plexiform layer) [genetic interaction: PMID 21903076]
Other statements:
- Fjx1 (located in extracellular region) [direct assay: PMID 16145673]